Lrp3 (MGI:MGI:3584516)
Organism: Mus musculus
Type: Gene Ontology causal activity model

Annotated activities:
- Lrp3 has protein binding; input Sorl1 [physical interaction: PMID 19047013]